Organism: Homo sapiens
Source: CORUM
Cell line: HEK293T cells
Purification: coimmunoprecipitation
Reference: PMID 24089205

Subunits (3):
- MAP1LC3A (microtubule associated protein 1 light chain 3 alpha): Microtubule-associated proteins 1A/1B light chain 3A
- OFD1 (OFD1 centriole and centriolar satellite protein): Centriole and centriolar satellite protein OFD1
- PCM1 (pericentriolar material 1): Pericentriolar material 1 protein

Complex: MAP1LC3A-OFD1-PCM1 complex
Functions: centriolar satellite; cilium assembly
Disease: Mutations in OFD1 cause Orofaciodigital syndrome I and other ciliopathies.
